3-indoleglyoxal (cpd22023) in ModelSEED biochemistry

formula C10H7NO2, charge 0, mass 173.0; SMILES O=CC(=O)c1c[nH]c2ccccc12; InChIKey KPDBTUMJILFRNQ-UHFFFAOYSA-N

Synonyms: (indol-3-yl)glyoxal; indole-3-glyoxal

MetaCyc 3-INDOLEGLYOXAL

Formed in:
- 3-Indoleglycolaldehyde => 2 H+ + 3-indoleglyoxal (rxn24071)
- NAD + indole-3-ketol <=> NADH + H+ + 3-indoleglyoxal (rxn24079, EC 1.1.1.1)
- 3-Indoleglycolaldehyde + Acceptor <=> 3-indoleglyoxal + Donor-H2 (rxn46226)
- O2 + 3-Indoleglycolaldehyde => H2O2 + 3-indoleglyoxal (rxn60253)
Consumed in:
- H2O + 3-indoleglyoxal + Acceptor <=> H+ + Donor-H2 + indole-3-glyoxylate (rxn24080, EC 1.2.1.5)